Organism: Bacillus caldolyticus

Member: Bifunctional protein GlmU, gene glmU, UniProt P42817, EC 2.7.7.23, 2.3.1.157
  alpha-D-glucosamine 1-phosphate + acetyl-CoA = N-acetyl-alpha-D-glucosamine 1-phosphate + CoA + H(+) [RHEA:13725]
  N-acetyl-alpha-D-glucosamine 1-phosphate + UTP + H(+) = UDP-N-acetyl-alpha-D-glucosamine + diphosphate [RHEA:13509]
  Cofactors: Mg(2+)
  Location: Cytoplasm
  Function: Catalyzes the last two sequential reactions in the de novo biosynthetic pathway for UDP-N-acetylglucosamine (UDP-GlcNAc). The C-terminal domain catalyzes the transfer of acetyl group from acetyl coenzyme A to glucosamine-1-phosphate (GlcN-1-P) to produce N-acetylglucosamine-1-phosphate (GlcNAc-1-P), which is converted into UDP-GlcNAc by the transfer of uridine 5-monophosphate (from uridine 5-triphosphate), a reaction catalyzed by the N-terminal domain (By similarity).

Pathway: LPS lipid A biosynthesis (bacterial outer membrane biogenesis) in Bacillus caldolyticus.
